Target: C5AR1
Organism: Homo sapiens
Identifier: P21730
Protein name: C5a anaphylatoxin chemotactic receptor 1

Regulation collected from pathway and interaction resources:
C5 (Complement C5) activates C5AR1 [CellChatDB, CellPhoneDB, CellTalkDB, EMBRACE, Fantom5, Guide2Pharma, HINT, HPMR, HPRD, KEGG, Ramilowski2015, SIGNOR, SPIKE, STRING, Wang, connectomeDB2020, iTALK, scConnect; PMID 10602324, 11773063, 15661745, 1847994, 9553099, 9881961, 36806352, 37169960, 37852260]
PRKCA (Protein kinase C alpha type) acts on C5AR1 [BEL-Large-Corpus, NetworKIN, PhosphoNetworks, PhosphoSite, iPTMnet, phosphoELM; PMID 12464600, 17570479, 7642584, 10636859, 17145764, 15212693]
RPS19 (Small ribosomal subunit protein eS19) activates C5AR1 [EMBRACE, Fantom5, Guide2Pharma, HPRD, ICELLNET, Ramilowski2015, SPIKE, connectomeDB2020, iTALK, scConnect; PMID 11107061, 11733378, 12, 16189514]
GNAI2 (Guanine nucleotide-binding protein G(i) subunit alpha-2) acts on C5AR1 [BioGRID, CellTalkDB, EMBRACE, Fantom5, HPRD, Lit-BM-17, Ramilowski2015, SPIKE, connectomeDB2020, iTALK; PMID 7962171, 25241761, 16189514]
PRKCD (Protein kinase C delta type) inhibits C5AR1 [PhosphoSite, SIGNOR, iPTMnet; PMID 10636859, 12464600, 17145764]
FN1 (Fibronectin) acts on C5AR1 [CellTalkDB, EMBRACE, Fantom5, STRING, iTALK; PMID 32196115]
PRKCB (Protein kinase C beta type) inhibits C5AR1 [PhosphoSite, SIGNOR, iPTMnet; PMID 17145764]
Signalling regulators without a cited paper, each activates C5AR1: FPR1 [Wang]; NCOA1, SRC [KEGG]
Signalling regulators without a cited paper, each acts on C5AR1: PRKCG [PhosphoSite, iPTMnet]
49841217 inhibits C5AR1 [SIGNOR; PMID 31734405]
Phosphorylation at Ser314 by PRKCA [KEA, PhosphoNetworks, PhosphoSite, phosphoELM; PMID 7642584]
Phosphorylation at Ser317 by PRKCA [BEL-Large-Corpus, KEA, PhosphoSite, phosphoELM; PMID 12464600, 17570479, 7642584, 15212693]
Phosphorylation at Ser327 by PRKCA [PhosphoSite]
Phosphorylation at Ser332 by PRKCA [KEA, PhosphoSite, phosphoELM; PMID 7642584]
Phosphorylation at Ser334 by PRKCA [KEA, PhosphoSite, phosphoELM; PMID 12464600, 17570479, 7642584]; PRKCD [PhosphoSite, SIGNOR; PMID 10636859, 12464600, 17145764]; PRKCB [PhosphoSite, SIGNOR; PMID 17145764]; PRKCG [PhosphoSite]
Phosphorylation at Ser338 by PRKCA [BEL-Large-Corpus, KEA, PhosphoSite, phosphoELM; PMID 12464600, 7642584, 15212693]
Binding partners, no direction known: C5AR1 [HINT, HPRD; PMID 29300009, 8759762, 9553099]; C5AR2 [HINT, HPRD; PMID 11773063, 17322907]

Intercellular roles and location: cell surface, extracellular, intracellular, plasma membrane, plasma membrane transmembrane, receptor, transmembrane
SIGNOR pathways: Complement Signaling